3-Fluorobenzoate (cpd01579) in ModelSEED biochemistry

formula C7H4FO2, charge -1, mass 139.0; SMILES O=C([O-])c1cccc(F)c1; InChIKey MXNBDFWNYRNIBH-UHFFFAOYSA-M

Synonyms: 3-Fluorobenzoic acid

KEGG C02364

Consumed in:
- NADH + O2 + H+ + 3-Fluorobenzoate => NAD + 3-Fluorocyclohexadiene-cis,cis-1,2-diol-1-carboxylate (rxn07896, EC 1.14.12.10)
- NADH + O2 + H+ + 3-Fluorobenzoate => NAD + 5-Fluorocyclohexadiene-cis,cis-1,2-diol-1-carboxylate (rxn07897, EC 1.14.12.10)